sintGEM: Pantothenate and CoA biosynthesis
Organism: Sungouiella intermedia
23 reactions and 16 genes.

- 2-oxobutanoate + H+ + pyruvate → (S)-2-acetyl-2-hydroxybutanoate + CO2 in the mitochondrion. 2-aceto-2-hydroxybutanoate synthase (EC 2.2.1.6), encoded by (YCL009C [Seq_4944] and YMR108W [Seq_5498]) or YMR108W [Seq_5498]. PMID 8972574. KEGG R08648; MetaNetX MNXR95260.
- (S)-2-acetyl-2-hydroxybutanoate + H+ + NADPH → (2R,3R)-2,3-dihydroxy-3-methylpentanoate + NADP(+) in the mitochondrion. ketol-acid reductoisomerase (2-aceto-2-hydroxybutanoate) (EC 1.1.1.86), encoded by YLR355C [Seq_2070]. PMID 3027658. MetaNetX MNXR100902.
- (2R,3R)-2,3-dihydroxy-3-methylpentanoate → (S)-3-methyl-2-oxopentanoate + H2O in the mitochondrion. dihydroxy-acid dehydratase (2,3-dihydroxy-3-methylpentanoate) (EC 4.2.1.9), encoded by YJR016C [Seq_3340]. PMID 14576278. KEGG R05070; MetaNetX MNXR97359.
- 2-oxoglutarate + L-isoleucine ⇌ (S)-3-methyl-2-oxopentanoate + L-glutamate in the mitochondrion. isoleucine transaminase (EC 2.6.1.42), encoded by YHR208W [Seq_584]. PMID 8798704. KEGG R02199; MetaNetX MNXR96228.
- 2-oxoglutarate + L-leucine ⇌ 4-methyl-2-oxopentanoate + L-glutamate in the mitochondrion. leucine transaminase (EC 2.6.1.42), encoded by YHR208W [Seq_584]. PMID 8798704. KEGG R01090; MetaNetX MNXR96229.
- 2-oxoglutarate + L-valine ⇌ 3-methyl-2-oxobutanoate + L-glutamate in the mitochondrion. valine transaminase, mitochondiral (EC 2.6.1.42), encoded by YHR208W [Seq_584]. PMID 9748245. KEGG R01214; MetaNetX MNXR96230.
- 3-methyl-2-oxobutanoate + 5,10-methylenetetrahydrofolate + H2O → 2-dehydropantoate + THF in the mitochondrion. 3-methyl-2-oxobutanoate hydroxymethyltransferase (EC 2.1.2.11), encoded by YBR176W [Seq_3519]. KEGG R01226; MetaNetX MNXR101702.
- 2-dehydropantoate + H+ + NADPH → (R)-pantoate + NADP(+) in the cytoplasm. 2-dehydropantoate 2-reductase (EC 1.1.1.169), encoded by YHR063C [Seq_865]. KEGG R02472; MetaNetX MNXR97779.
- (R)-pantoate + ATP + beta-alanine → (R)-pantothenate + AMP + diphosphate + H+ in the cytoplasm. pantothenate synthase (EC 6.3.2.1), encoded by YER013W [Seq_1967] or YER013W [Seq_2433] or YER013W [Seq_4474] or YER013W [Seq_782] or YER013W [Seq_980]. KEGG R02473; MetaNetX MNXR102345.
- (R)-pantothenate + ATP → (R)-4'-phosphopantothenic acid + ADP + H+ in the cytoplasm. pantothenate kinase (EC 2.7.1.33), encoded by YDR531W [Seq_5122]. KEGG R03018; MetaNetX MNXR103050.
- (R)-4'-phosphopantothenic acid + CTP + L-cysteine → CMP + diphosphate + H+ + N-[(R)-4-phosphonopantothenoyl]-L-cysteine in the cytoplasm. phosphopantothenate-cysteine ligase (EC 6.3.2.5), encoded by YIL083C [Seq_1646]. KEGG R04231; MetaNetX MNXR103119.
- H+ + N-[(R)-4-phosphonopantothenoyl]-L-cysteine → CO2 + pantetheine 4'-phosphate in the cytoplasm. phosphopantothenoylcysteine decarboxylase (EC 4.1.1.36), encoded by (YKL088W [Seq_152] and YOR054C [Seq_4764]) or YKL088W [Seq_152]. KEGG R03269; MetaNetX MNXR103098.
- ATP + H+ + pantetheine 4'-phosphate → 3'-dephospho-CoA + diphosphate in the cytoplasm. pantetheine-phosphate adenylyltransferase (EC 2.7.7.3), encoded by YGR277C [Seq_1412]. PMID 19266201. KEGG R03035; MetaNetX MNXR95892.
- (2S)-2-isopropyl-3-oxosuccinate + H+ → 4-methyl-2-oxopentanoate + CO2 in the cytoplasm. 2-oxo-4-methyl-3-carboxypentanoate decarboxylation (EC 2.6.1.42), encoded by YHR208W [Seq_584]. KEGG R01652; MetaNetX MNXR102180.
- 2-oxoglutarate + L-leucine ⇌ 4-methyl-2-oxopentanoate + L-glutamate in the cytoplasm. leucine transaminase (EC 2.6.1.42), encoded by YHR208W [Seq_584]. PMID 9748245. KEGG R01090; MetaNetX MNXR96229.
- 2-oxoglutarate + L-isoleucine ⇌ (S)-3-methyl-2-oxopentanoate + L-glutamate in the cytoplasm. isoleucine transaminase (EC 2.6.1.42), encoded by YHR208W [Seq_584]. PMID 8798704. KEGG R02199; MetaNetX MNXR96228.
- 2-oxoglutarate + L-valine ⇌ 3-methyl-2-oxobutanoate + L-glutamate in the cytoplasm. valine transaminase (EC 2.6.1.42), encoded by YHR208W [Seq_584]. PMID 9748245. KEGG R01214; MetaNetX MNXR96230.
- (2S)-2-isopropyl-3-oxosuccinate + H+ → 4-methyl-2-oxopentanoate + CO2 in the mitochondrion. 2-oxo-4-methyl-3-carboxypentanoate decarboxylation (EC 2.6.1.42), encoded by YHR208W [Seq_584]. KEGG R01652; MetaNetX MNXR102180.
- H+ + 2 pyruvate → 2-acetyllactic acid + CO2 in the mitochondrion. acetolactate synthase (EC 2.2.1.6), encoded by (YCL009C [Seq_4944] and YMR108W [Seq_5498]) or YMR108W [Seq_5498]. PMID 8972574. KEGG R00006; MetaNetX MNXR106335.
- 2-acetyllactic acid + H+ + NADPH → (R)-2,3-dihydroxy-3-methylbutanoate + NADP(+) in the mitochondrion. acetohydroxy acid isomeroreductase (EC 1.1.1.86), encoded by YLR355C [Seq_2070]. PMID 8972574.
- (R)-2,3-dihydroxy-3-methylbutanoate → 3-methyl-2-oxobutanoate + H2O in the mitochondrion. dihydroxy-acid dehydratase (2,3-dihydroxy-3-methylbutanoate) (EC 4.2.1.9), encoded by YJR016C [Seq_3340]. PMID 14576278. KEGG R04441; MetaNetX MNXR97358.
- 3'-dephospho-CoA + ATP → ADP + CoA + H+ in the mitochondrion. dephospho-CoA kinase (EC 2.7.1.24), encoded by YDR196C [Seq_1377]. KEGG R00130; MetaNetX MNXR97762.
- ATP + H+ + L-2-aminoadipate + NADPH → AMP + diphosphate + L-allysine + NADP(+) in the cytoplasm. L-aminoadipate-semialdehyde dehydrogenase (NADPH) (EC 1.2.1.31, 1.2.1.95, 2.7.8.7), encoded by YBR115C [Seq_1672] and YGL154C [Seq_2013]. PMID 3928261. MetaNetX MNXR95156.